# L-cysteine S-thiosulfotransferase
KEGG ortholog K17223
Symbol: soxX
EC: 2.8.5.2

Reactions catalysed:
* Thiosulfate + 5 H2O + 8 Ferricytochrome c <=> 2 Sulfate + 8 Ferrocytochrome c + 10 H+ (R10151)
* [SoxY protein]-S-sulfanyl-L-cysteine + Thiosulfate + 2 Ferricytochrome c <=> [SoxY protein]-S-(2-sulfodisulfanyl)-L-cysteine + 2 Ferrocytochrome c + 2 H+ (R12164)

Pathways:
* Sulfur metabolism (map00920)
* Metabolic pathways (map01100)
* Microbial metabolism in diverse environments (map01120)
* Sulfur cycle (map01320)

Modules:
* Sulfur oxidation, SOX system, thiosulfate => sulfate (M00595)

Functional classification:
* Enzymes > 2. Transferases > 2.8  Transferring sulfur-containing groups > 2.8.5  Thiosulfotransferases > 2.8.5.2  L-cysteine S-thiosulfotransferase

References:
* Falkenby LG et al. Quantitative proteomics of Chlorobaculum tepidum: insights into the sulfur metabolism of a phototrophic green sulfur bacterium. FEMS Microbiol Lett 323:142-50 (2011) doi:10.1111/j.1574-6968.2011.02370.x
* Friedrich CG et al. Novel genes coding for lithotrophic sulfur oxidation of Paracoccus pantotrophus GB17. J Bacteriol 182:4677-87 (2000) doi:10.1128/JB.182.17.4677-4687.2000
